A drug

## Properties
* Formula: C2804H4339N783O870S14
* Exact mass: 63348.5445
* Mol weight: 63387.12
* Type: Antibody-drug conjugate

## Efficacy
* Antineoplastic, Anti-CD22 antibody

## Diseases
* Hairy-cell leukemia

## Targets
* CD22 (SIGLEC2)

## Pathways of the targets
* Cell adhesion molecule (CAM) interaction (hsa04514)
* Hematopoietic cell lineage (hsa04640)
* B cell receptor signaling pathway (hsa04662)

The drug described above: Moxetumomab pasudotox (USAN/INN)
KEGG drug D09932
Also called: Moxetumomab pasudotox-tdfk; Lumoxiti (TN)

## Classification
* Anatomical Therapeutic Chemical (ATC) classification > L ANTINEOPLASTIC AND IMMUNOMODULATING AGENTS > L01 ANTINEOPLASTIC AGENTS > L01F MONOCLONAL ANTIBODIES AND ANTIBODY DRUG CONJUGATES > L01FB CD22 (Clusters of Differentiation 22) inhibitors > L01FB02 Moxetumomab pasudotox
* USP drug classification > Antineoplastics > Monoclonal Antibody/Antibody-Drug Conjugate > Anti-CD22 Antibodies > Moxetumomab Pasudotox
* Target-based classification of drugs > Cell surface molecules and ligands > Cell adhesion molecules: Ig superfamiy > SIGLEC family > CD22 (SIGLEC2)
* New drug approvals in the USA [br08319.html] > New molecular entities and new therapeutic biological products
* New drug approvals in Europe [br08329.html] > European public assessment reports (EPAR) authorised medicine
* New drug approvals in the USA, Europe and Japan [br08328.html] > Approval dates by FDA, EMA and PMDA

## Comment
* ATC code: L01FB02

## Cross-references
* CAS: 1020748-57-5
* PubChem: 135626666
